Gemcitabine (part 2 of 3)
Homo sapiens, Comparative Toxicogenomics Database, MeSH D000093542

- Mastic Resin inhibits the reaction [Gemcitabine results in increased expression of RELA protein] (PMID 20523344)
- [Gemcitabine results in decreased susceptibility to Gemcitabine] which results in increased expression of RRM1 mRNA (PMID 25189999)
- [Gemcitabine results in decreased susceptibility to Gemcitabine] which results in increased expression of RRM1 protein (PMID 25189999)
- RRM1 protein affects the susceptibility to Gemcitabine (PMID 26894857)
- [Gemcitabine results in decreased susceptibility to Gemcitabine] which results in increased expression of RRM2 protein (PMID 25189999)
- RRM2 protein affects the susceptibility to Gemcitabine (PMID 26894857)
- [Gemcitabine results in decreased susceptibility to Gemcitabine] which results in decreased methylation of SFN gene (PMID 25189999)
- [Gemcitabine results in decreased susceptibility to Gemcitabine] which results in increased expression of SFN mRNA (PMID 25189999)
- [Gemcitabine results in decreased susceptibility to Gemcitabine] which results in increased expression of SFN protein (PMID 25189999)
- SFN protein affects the reaction [YAP1 protein promotes the reaction [SFN protein results in decreased susceptibility to Gemcitabine]] (PMID 26894857)
- SFN protein affects the susceptibility to Gemcitabine (PMID 26894857)
- SFN protein promotes the reaction [Gemcitabine results in decreased susceptibility to Gemcitabine] (PMID 25189999)
- SFN protein results in decreased susceptibility to Gemcitabine (PMID 25189999, 26894857)
- YAP1 protein promotes the reaction [SFN protein results in decreased susceptibility to Gemcitabine] (PMID 26894857)
- Gemcitabine inhibits the reaction [SLC28A1 protein results in increased transport of Uridine] (PMID 10772724)
- 4-nitrobenzylthioinosine inhibits the reaction [SLC29A1 protein results in increased uptake of Gemcitabine] (PMID 17695509)
- Fluorouracil promotes the reaction [SLC29A1 protein results in increased uptake of Gemcitabine] (PMID 16868479)
- [S 1 (combination) results in increased expression of SLC29A1 mRNA] which results in increased uptake of Gemcitabine (PMID 18383843)
- SLC29A1 mRNA results in increased susceptibility to Gemcitabine (PMID 18490900)
- SLC29A1 protein affects the susceptibility to Gemcitabine (PMID 18452103, 18728667, 26894857)
- SLC29A1 protein results in decreased susceptibility to Gemcitabine (PMID 17695509)
- SLC29A1 protein results in increased susceptibility to Gemcitabine (PMID 15501974, 18992248)
- SLC29A1 protein results in increased uptake of Gemcitabine (PMID 16868479, 17695509, 18383843)
- SLC29A3 protein affects the transport of Gemcitabine (PMID 19164483)
- SMG1 protein results in decreased susceptibility to Gemcitabine (PMID 21418860)
- Gemcitabine promotes the reaction [Arsenic Trioxide results in decreased expression of SNAI1 protein] (PMID 36400307)
- [AG 1879 co-treated with SRC] results in increased susceptibility to Gemcitabine (PMID 15073106)
- SRC protein affects the susceptibility to Gemcitabine (PMID 15073106)
- SRC protein modified form results in decreased susceptibility to Gemcitabine (PMID 15073106)
- SRC protein results in decreased susceptibility to Gemcitabine (PMID 15194078)
- [Fluorouracil co-treated with Gemcitabine] results in decreased activity of TERT protein (PMID 16929163)
- [TFAP2A protein co-treated with TP53 gene mutant form] results in decreased susceptibility to Gemcitabine (PMID 21489314)
- TFAP2A protein results in increased susceptibility to Gemcitabine (PMID 21489314)
- TGFB1 results in decreased susceptibility to Gemcitabine (PMID 21613822)
- Gemcitabine promotes the reaction [Arsenic Trioxide results in decreased expression of TIMP1 protein] (PMID 36400307)
- [Gemcitabine co-treated with Erlotinib Hydrochloride] affects the expression of TNFSF8 protein (PMID 24979617)
- Nicotine inhibits the reaction [Gemcitabine results in increased expression of TP53 protein] (PMID 16601104)
- Gemcitabine promotes the reaction [Arsenic Trioxide results in decreased expression of TWIST1 protein] (PMID 36400307)
- TYMP protein affects the susceptibility to Gemcitabine (PMID 18728667)
- TYMP protein affects the susceptibility to [Gemcitabine co-treated with Mitomycin] (PMID 18728667)
- [Gemcitabine results in decreased susceptibility to Gemcitabine] which results in decreased expression of UHRF1 protein (PMID 25189999)
- UHRF1 protein inhibits the reaction [Gemcitabine results in decreased susceptibility to Gemcitabine] (PMID 25189999)
- Gemcitabine promotes the reaction [1-(2,3-dichlorobenzoyl)-5-methoxy-2-methyl-(2-(mopholin-4-yl)ethyl)-1H-indole results in increased expression of XBP1 mRNA] (PMID 21525939)
- Gemcitabine promotes the reaction [arachidonylcyclopropylamide results in increased expression of XBP1 mRNA] (PMID 21525939)
- Gemcitabine promotes the reaction [Rimonabant results in increased expression of XBP1 mRNA] (PMID 21525939)
- XIAP affects the susceptibility to Gemcitabine (PMID 16628085)
- Gemcitabine promotes the reaction [nuciferine results in decreased expression of and results in increased phosphorylation of YAP1 protein] (PMID 31627466)
- YAP1 protein affects the susceptibility to Gemcitabine (PMID 26894857)

Effects on cell and tissue processes:
- 1,2-bis(2-aminophenoxy)ethane N,N,N',N'-tetraacetic acid acetoxymethyl ester inhibits the reaction [Gemcitabine results in increased apoptotic DNA fragmentation], in Blood Cells, Cell Line (PMID 7481840)
- Aphidicolin inhibits the reaction [Gemcitabine results in increased apoptotic DNA fragmentation], in Blood Cells, Cell Line (PMID 7481840)
- benzyloxycarbonyl-valyl-alanyl-aspartic acid inhibits the reaction [Gemcitabine results in increased apoptotic DNA fragmentation], in Lung, Cell Line, Tumor (PMID 15726400)
- Cytarabine promotes the reaction [Gemcitabine results in increased apoptotic DNA fragmentation], in Leukocytes, Mononuclear, Tumor Cells, Cultured (PMID 9172997)
- Gemcitabine results in increased apoptotic DNA fragmentation, in Leukocytes, Mononuclear, Tumor Cells, Cultured (PMID 9172997)
- Gemcitabine results in increased apoptotic DNA fragmentation, in Pancreas, Cell Line, Tumor (PMID 16570353, 17786181)
- Gemcitabine results in increased apoptotic DNA fragmentation, in Ovary, Cell Line, Tumor (PMID 9523737)
- Gemcitabine results in increased apoptotic DNA fragmentation, in Blood Cells, Cell Line (PMID 7481840)
- Gemcitabine results in increased apoptotic DNA fragmentation, in Lung, Cell Line, Tumor (PMID 15726400, 17671697)
- Gemcitabine results in increased apoptotic DNA fragmentation, in Colon, Cell Line, Tumor (PMID 18821391)
- Gemcitabine results in increased apoptotic DNA fragmentation, in Epithelial Cells, Cell Line, Tumor (PMID 18840529)
- Tetradecanoylphorbol Acetate inhibits the reaction [Gemcitabine results in increased apoptotic DNA fragmentation], in Blood Cells, Cell Line (PMID 7481840)
- [Vorinostat co-treated with Gemcitabine] results in increased apoptotic DNA fragmentation, in Lung, Cell Line, Tumor (PMID 16153448)
- 2-(2-amino-3-methoxyphenyl)-4H-1-benzopyran-4-one inhibits the reaction [Gemcitabine results in increased apoptotic process], in Lung, Cell Line, Tumor (PMID 15476743)
- 2-(2-amino-3-methoxyphenyl)-4H-1-benzopyran-4-one promotes the reaction [Gemcitabine results in increased apoptotic process], in Breast, Cell Line, Tumor (PMID 11278435)
- 2-(4-morpholinyl)-8-phenyl-4H-1-benzopyran-4-one promotes the reaction [Gemcitabine results in increased apoptotic process], in Breast, Cell Line, Tumor (PMID 11278435)
- 3-methyladenine inhibits the reaction [Gemcitabine results in increased apoptotic process], in Pancreas, Cell Line, Tumor (PMID 20299819)
- Acetylcysteine affects the reaction [CASC9 protein affects the reaction [Gemcitabine results in increased apoptotic process]], in Pancreas, Cell Line, Tumor (PMID 35913601)
- Alitretinoin promotes the reaction [Gemcitabine results in increased apoptotic process], in Pancreas, Cell Line, Tumor (PMID 11590323)
- Aminophylline promotes the reaction [Gemcitabine results in increased apoptotic process], in Lung, Cell Line, Tumor (PMID 15645133)
- Aphidicolin inhibits the reaction [Gemcitabine results in increased apoptotic process], in Blood Cells, Cell Line (PMID 7481840)
- [Apigenin co-treated with Gemcitabine] results in increased apoptotic process, in Pancreas, Cell Line, Tumor (PMID 19142175)
- [Arsenic Trioxide co-treated with Gemcitabine] results in increased apoptotic process, in Pancreas, Cell Line, Tumor (PMID 36400307)
- [Aspirin co-treated with Gemcitabine] results in increased apoptotic process, in Pancreas, Cell Line, Tumor (PMID 19966835)
- benzoylcarbonyl-aspartyl-glutamyl-valyl-aspartyl-fluoromethyl ketone inhibits the reaction [Gemcitabine results in increased apoptotic process], in Lung, Cell Line, Tumor (PMID 15476743)
- benzyloxycarbonyl-leucyl-glutamyl-histidyl-aspartic acid fluoromethyl ketone inhibits the reaction [Gemcitabine results in increased apoptotic process], in Lung, Cell Line, Tumor (PMID 15476743)
- benzyloxycarbonyl-valyl-alanyl-aspartic acid inhibits the reaction [Gemcitabine results in increased apoptotic process], in Lung, Cell Line, Tumor (PMID 15726400)
- BIRC5 protein affects the reaction [Nicotine inhibits the reaction [Gemcitabine results in increased apoptotic process]], in Lung, Epithelial Cells, Cell Line, Tumor (PMID 16601104)
- [Calcitriol co-treated with Gemcitabine] results in increased apoptotic process, in Pancreas, Cell Line, Tumor (PMID 20699664)
- Canertinib promotes the reaction [Gemcitabine results in increased apoptotic process], in Breast, Cell Line, Tumor (PMID 11278435)
- CASC9 protein affects the reaction [Gemcitabine results in increased apoptotic process], in Pancreas, Cell Line, Tumor (PMID 35913601)
- [Celecoxib co-treated with Gemcitabine] results in increased apoptotic process, in Pancreas, Cell Line, Tumor (PMID 16060994)
- [Copper co-treated with Disulfiram co-treated with Gemcitabine] results in increased apoptotic process, in Brain, Cell Line, Tumor (PMID 23033007)
- Cytarabine promotes the reaction [Gemcitabine results in increased apoptotic process], in Leukocytes, Mononuclear, Tumor Cells, Cultured (PMID 9172997)
- [Gemcitabine co-treated with FAS] affects apoptotic process, in Lung, Cell Line, Tumor (PMID 11138460)
- [Gemcitabine co-treated with IFNA2 protein] results in increased apoptotic process, in Pancreas, Tumor Cells, Cultured (PMID 12738744)
- [Gemcitabine co-treated with KDR] results in increased apoptotic process, in Pancreas, Tumor Cells, Cultured (PMID 12385004)
- [Gemcitabine co-treated with nutlin 3] results in increased apoptotic process, in Gallbladder, Cell Line, Tumor (PMID 20422343)
- [Gemcitabine co-treated with Tretinoin] results in increased apoptotic process, in Pancreas, Cell Line, Tumor (PMID 11590323)
- Gemcitabine promotes the reaction [Gossypol results in increased apoptotic process], in Epithelial Cells, Cell Line, Tumor (PMID 18840529)
- Gemcitabine promotes the reaction [NUPR1 protein results in increased apoptotic process], in Pancreas, Cell Line, Tumor (PMID 16397047)
- Gemcitabine promotes the reaction [TNFSF10 protein results in increased apoptotic process], in Lung, Cell Line, Tumor (PMID 17671697)
- Gemcitabine results in increased apoptotic process, in HL-60 Cells (PMID 8724701)
- Gemcitabine results in increased apoptotic process, in Leukocytes, Mononuclear, Tumor Cells, Cultured (PMID 9172997)
- Gemcitabine results in increased apoptotic process, in Lung, Cell Line, Tumor (PMID 11138460, 15476743, 15645133)
- Gemcitabine results in increased apoptotic process, in Breast, Cell Line, Tumor (PMID 11278435, 17062936)
- Gemcitabine results in increased apoptotic process, in Leukocytes, Cell Line, Tumor (PMID 12479703)
- Gemcitabine results in increased apoptotic process, in Pancreas, Tumor Cells, Cultured (PMID 12738744, 12761494, 14750167)
- Gemcitabine results in increased apoptotic process, in Pancreas, Cell Line, Tumor (PMID 11590323, 15003513, 15548711)
- Gemcitabine results in increased apoptotic process, in Liver, Cell Line, Tumor (PMID 15771998)
- Gemcitabine results in increased apoptotic process, in Urinary Bladder, Cell Line, Tumor (PMID 14981929, 15371876, 17159604)
- Gemcitabine results in increased apoptotic process, in Bone Marrow, Cell Line, Tumor (PMID 18430611)
- Gemcitabine results in increased apoptotic process, in Gallbladder, Cell Line, Tumor (PMID 20422343)
- Gemcitabine results in increased apoptotic process, in Fibroblasts, Tumor Cells, Cultured (PMID 20531411)
- Gemcitabine results in increased apoptotic process, in Epidermis, Tumor Cells, Cultured (PMID 9303059)
- Gemcitabine results in increased apoptotic process, in Blood Cells, Cell Line (PMID 7481840)
- Gemcitabine results in increased apoptotic process, in Epithelial Cells, Cell Line, Tumor (PMID 18840529)
- Gemcitabine results in increased apoptotic process, in Lung, Epithelial Cells, Cell Line, Tumor (PMID 16601104)
- Gemcitabine results in increased apoptotic process, in Ovary, Cell Line, Tumor (PMID 15313391)
- Gemcitabine results in increased apoptotic process, in Pancreatic Ducts, Cell Line, Tumor (PMID 26894857)
- Hexamethonium inhibits the reaction [Nicotine inhibits the reaction [Gemcitabine results in increased apoptotic process]], in Lung, Epithelial Cells, Cell Line, Tumor (PMID 16601104)
- ICI 118551 promotes the reaction [Gemcitabine results in increased apoptotic process], in Pancreas, Cell Line, Tumor (PMID 21570961)
- LY 290042 affects the reaction [Nicotine inhibits the reaction [Gemcitabine results in increased apoptotic process]], in Lung, Epithelial Cells, Cell Line, Tumor (PMID 16601104)
- Mastic Resin promotes the reaction [Gemcitabine results in increased apoptotic process], in Pancreas, Cell Line, Tumor (PMID 20523344)
- NFE2L2 protein affects the reaction [Gemcitabine results in increased apoptotic process], in Pancreas, Cell Line, Tumor (PMID 35913601)
- Nicotine inhibits the reaction [Gemcitabine results in increased apoptotic process], in Lung, Epithelial Cells, Cell Line, Tumor (PMID 16601104)
- O-(Chloroacetylcarbamoyl)fumagillol promotes the reaction [Gemcitabine results in increased apoptotic process], in Urinary Bladder, Cell Line, Tumor (PMID 15371876)
- PIF1 protein inhibits the reaction [Gemcitabine results in increased apoptotic process], in Pancreas, Cell Line, Tumor (PMID 37183367)
- SB 203580 inhibits the reaction [Canertinib promotes the reaction [Gemcitabine results in increased apoptotic process]], in Breast, Cell Line, Tumor (PMID 11278435)
- SB 203580 inhibits the reaction [Gemcitabine results in increased apoptotic process], in Pancreas, Cell Line, Tumor (PMID 15003513)
- SFN protein affects the reaction [Gemcitabine results in increased apoptotic process], in Pancreatic Ducts, Cell Line, Tumor (PMID 26894857)
- Sphingomyelins promotes the reaction [Gemcitabine results in increased apoptotic process], in Pancreas, Cell Line, Tumor (PMID 15548711)
- Theophylline promotes the reaction [Gemcitabine results in increased apoptotic process], in Lung, Cell Line, Tumor (PMID 15313391, 15645133)
- Theophylline promotes the reaction [Gemcitabine results in increased apoptotic process], in Granulosa Cells, Cell Line, Transformed (PMID 15313391)
- Theophylline promotes the reaction [Gemcitabine results in increased apoptotic process], in Prostate, Cell Line, Tumor (PMID 15313391)
- Theophylline promotes the reaction [Gemcitabine results in increased apoptotic process], in Ovary, Cell Line, Tumor (PMID 15313391)
- Thymidine inhibits the reaction [PIF1 protein inhibits the reaction [Gemcitabine results in increased apoptotic process]], in Pancreas, Cell Line, Tumor (PMID 37183367)
- TP73 inhibits the reaction [[Gemcitabine co-treated with nutlin 3] results in increased apoptotic process], in Gallbladder, Cell Line, Tumor (PMID 20422343)
- TP73 inhibits the reaction [Gemcitabine results in increased apoptotic process], in Gallbladder, Cell Line, Tumor (PMID 20422343)
- U 0126 inhibits the reaction [Gemcitabine results in increased apoptotic process], in Lung, Cell Line, Tumor (PMID 15476743)
- VMP1 affects the reaction [Gemcitabine results in increased apoptotic process], in Pancreas, Cell Line, Tumor (PMID 20299819)
- [Vorinostat co-treated with Gemcitabine] results in increased apoptotic process, in Lung, Cell Line, Tumor (PMID 16153448)
- [Vorinostat results in increased susceptibility to Gemcitabine] which results in increased apoptotic process, in Pancreas, Cell Line, Tumor (PMID 17200334)
- XIAP protein affects the reaction [Nicotine inhibits the reaction [Gemcitabine results in increased apoptotic process]], in Lung, Epithelial Cells, Cell Line, Tumor (PMID 16601104)
- 3-methyladenine inhibits the reaction [[Gemcitabine co-treated with 1-(2,3-dichlorobenzoyl)-5-methoxy-2-methyl-(2-(mopholin-4-yl)ethyl)-1H-indole] results in increased autophagy], in Pancreas, Cell Line, Tumor (PMID 21525939)
- 3-methyladenine inhibits the reaction [[Gemcitabine co-treated with arachidonylcyclopropylamide] results in increased autophagy], in Pancreas, Cell Line, Tumor (PMID 21525939)
- 3-methyladenine inhibits the reaction [[Gemcitabine co-treated with Rimonabant] results in increased autophagy], in Pancreas, Cell Line, Tumor (PMID 21525939)
- Acetylcysteine inhibits the reaction [[Gemcitabine co-treated with 1-(2,3-dichlorobenzoyl)-5-methoxy-2-methyl-(2-(mopholin-4-yl)ethyl)-1H-indole] results in increased autophagy], in Pancreas, Cell Line, Tumor (PMID 21525939)
- Acetylcysteine inhibits the reaction [[Gemcitabine co-treated with arachidonylcyclopropylamide] results in increased autophagy], in Pancreas, Cell Line, Tumor (PMID 21525939)
- Acetylcysteine inhibits the reaction [[Gemcitabine co-treated with Rimonabant] results in increased autophagy], in Pancreas, Cell Line, Tumor (PMID 21525939)
- chloroquine diphosphate inhibits the reaction [[Gemcitabine co-treated with 1-(2,3-dichlorobenzoyl)-5-methoxy-2-methyl-(2-(mopholin-4-yl)ethyl)-1H-indole] results in increased autophagy], in Pancreas, Cell Line, Tumor (PMID 21525939)
- chloroquine diphosphate inhibits the reaction [[Gemcitabine co-treated with arachidonylcyclopropylamide] results in increased autophagy], in Pancreas, Cell Line, Tumor (PMID 21525939)
- chloroquine diphosphate inhibits the reaction [[Gemcitabine co-treated with Rimonabant] results in increased autophagy], in Pancreas, Cell Line, Tumor (PMID 21525939)
- [Gemcitabine co-treated with 1-(2,3-dichlorobenzoyl)-5-methoxy-2-methyl-(2-(mopholin-4-yl)ethyl)-1H-indole] results in increased autophagy, in Pancreas, Cell Line, Tumor (PMID 21525939)
- [Gemcitabine co-treated with arachidonylcyclopropylamide] results in increased autophagy, in Pancreas, Cell Line, Tumor (PMID 21525939)
- [Gemcitabine co-treated with Rimonabant] results in increased autophagy, in Pancreas, Cell Line, Tumor (PMID 21525939)
- Gemcitabine results in increased autophagy, in Pancreas, Cell Line, Tumor (PMID 20299819)
- VMP1 affects the reaction [Gemcitabine results in increased autophagy], in Pancreas, Cell Line, Tumor (PMID 20299819)
- [Arsenic Trioxide co-treated with Gemcitabine] results in decreased cell chemotaxis, in Pancreas, Cell Line, Tumor (PMID 36400307)
- Gemcitabine promotes the reaction [Niclosamide results in decreased cell chemotaxis], in Pancreas, Cell Line, Tumor (PMID 35115509)
- Gemcitabine results in decreased cell chemotaxis, in Pancreas, Cell Line, Tumor (PMID 35115509, 36400307)
- Niclosamide promotes the reaction [Gemcitabine results in decreased cell chemotaxis], in Pancreas, Cell Line, Tumor (PMID 35115509)
- [Apigenin co-treated with Gemcitabine] results in decreased cell cycle, in Pancreas, Cell Line, Tumor (PMID 19142175)
- [Celecoxib co-treated with Gemcitabine] affects cell cycle, in Pancreas, Cell Line, Tumor (PMID 16060994)
- Gemcitabine affects cell cycle, in Leukocytes, Mononuclear, Tumor Cells, Cultured (PMID 9172997)
- Gemcitabine affects cell cycle, in Leukocytes, Cell Line, Tumor (PMID 12479703)
- Gemcitabine affects cell cycle, in Pancreas, Cell Line, Tumor (PMID 11504793, 15320962, 21525939)
- Gemcitabine affects cell cycle, in Lung, Cell Line, Tumor (PMID 15476743)
- Gemcitabine affects cell cycle, in Urinary Bladder, Cell Line, Tumor (PMID 14981929)
- [Gemcitabine co-treated with IFNA5] affects cell cycle, in Pancreas, Cell Line, Tumor (PMID 15320962)
- Gemcitabine results in decreased cell cycle, in Breast, Cell Line, Tumor (PMID 15199526)
- [Pemetrexed co-treated with Gemcitabine] results in decreased cell cycle, in Pancreas, Cell Line, Tumor (PMID 20118008)
- 4-nitrobenzylthioinosine inhibits the reaction [Gemcitabine results in increased cell death], in Urinary Bladder, Cell Line, Tumor (PMID 28007550)
- Bortezomib promotes the reaction [Gemcitabine results in increased cell death], in Oropharynx, Cell Line, Tumor (PMID 16546967)
- [Disulfiram co-treated with Copper co-treated with Gemcitabine] results in increased cell death, in Brain, Cell Line, Tumor (PMID 23033007)
- [Disulfiram co-treated with Copper] promotes the reaction [Gemcitabine results in increased cell death], in Brain, Cell Line, Tumor (PMID 23033007)
- Gemcitabine results in increased cell death, in Pancreas, Cell Line, Tumor (PMID 18089714, 22986522)
- Gemcitabine results in increased cell death, in Ovary, Cell Line, Tumor (PMID 9523737)
- Gemcitabine results in increased cell death, in Urinary Bladder, Cell Line, Tumor (PMID 11458051, 28007550)
